quercetin glucoside biosynthesis (Allium)

Organisms with evidence: Allium cepa, Arabidopsis thaliana, Citrus x paradisi, Rosa hybrid cultivar
Source: MetaCyc

Reaction steps:
1. UDP-α-D-glucose + quercetin => quercetin 4'-O-glucoside + UDP + H+ (EC 2.4.1.-; RXN-10788)
   enzyme: quercetin-4'-O-glucosyltransferase [Allium cepa], encoded by UGT73G1 (Q7XJ50)
   enzyme: quercetin-4'-O-glucosyltransferase, gene not recorded
   enzyme: quercetin-4'-O-glucosyltransferase, gene not recorded; inhibited by p-chloromercuribenzoate, Cu2+
2. UDP-α-D-glucose + quercetin 4'-O-glucoside => quercetin 3,4'-O-diglucoside + UDP (EC 2.4.1.-; RXN-13765)
   enzyme: quercetin-4',3-O-glucosyltransferase [Allium cepa], encoded by UGT73G1 (Q7XJ50)
3. UDP-α-D-glucose + quercetin => UDP + quercetin-3-glucoside + H+ (EC 2.4.1.91; RXN1F-462)
   enzyme: quercetin UDP-glucosyltransferase [Arabidopsis thaliana], encoded by UGT71B1 (At3g21750)
   enzyme: quercetin 3-O-glucosyltransferase, gene not recorded (protein flavonol 3-O-glucosyltransferase); inhibited by UDP (allosteric)
   enzyme: quercetin 3-O-glucosyltransferase [Citrus x paradisi], encoded by F3OGT (C5MR71); inhibited by diethylpyrocarbonate, tetranitromethane, diacetyl, UDP (allosteric), Fe2+, 2,4-dinitrobenzenesulfonyl chloride, Zn2+, N-bromosuccinimide, Cu2+, 1-fluoro-2,4-dinitrobenzene, 5,5'-dithio-bis-2-nitrobenzoate
   enzyme: UDP-glucose:quercetin 3-O-glucosyltransferase, gene not recorded (protein flavonol 3-O-glucosyltransferase)
   enzyme: quercetin 3-O-glucosyltransferase, gene not recorded (protein flavonoid 3-O-glucosyltransferase)
   enzyme: quercetin-3-O-glucosyltransferase, gene not recorded
   enzyme: quercetin-3-O-glucosyltransferase [Allium cepa], encoded by UGT73G1 (Q7XJ50)
   enzyme: quercetin 3-O-glucosyltransferase [Rosa hybrid cultivar], encoded by UF3GT2 (A8CDW8)
   enzyme: flavonol 3-O-glucosyltransferase, gene not recorded
   enzyme: UDP-glucose:quercetin 3-O-glucosyltransferase [Arabidopsis thaliana], encoded by AT4g01070, UGT73B2 (UGT73B2)
4. UDP-α-D-glucose + quercetin-3-glucoside => quercetin 3,4'-O-diglucoside + UDP (EC 2.4.1.-; RXN-13766)
   enzyme: quercetin-3,4'-O-glucosyltransferase [Allium cepa], encoded by UGT73G1 (Q7XJ50)
5. UDP-α-D-glucose + quercetin-3-glucoside => quercetin 3,7-O-diglucoside + UDP (EC 2.4.1.-; RXN-8271)
   enzyme: quercetin-3-glucoside 7-O-glucosyltransferase [Allium cepa], encoded by UGT73J1 (Q7XJ49), UGT73G1 (Q7XJ50)
   enzyme: quercetin-3-glucoside-glucosyltransferase, gene not recorded (protein flavonol 3-O-glucosyltransferase)
   enzyme: quercetin-3-glucoside-glucosyltransferase [Arabidopsis thaliana], encoded by UGT73B2 (UGT73B2)
   follows step 3
6. UDP-α-D-glucose + quercetin => quercetin 7-O-glucoside + UDP + H+ (EC 2.4.1.237; RXN-8264)
   enzyme: quercetin 7-O-glucosyltransferase, gene not recorded (protein flavonol 7O-glucosyltransferase)
   enzyme: quercetin 7-O-glucosyltransferase, gene not recorded (protein flavonol 7-O-glucosyltransferase); activated by potassium cyanide, Ca2+, Mg2+; inhibited by Hg2+, N-ethylmaleimide, Cu2+, Co2+, p-hydroxymercuribenzoate, Fe2+
   enzyme: UDP-glucose:quercetin 7-O-beta-D-glucosyltransferase, gene not recorded (protein flavonol 7-O-glucosyltransferase / abscisic acid glucosyltransferase)
   enzyme: UDP-glucose:quercetin 7-O-glucosyltransferase, gene not recorded (protein flavonol 3-O-glucosyltransferase)
   enzyme: quercetin-7-O-glucosyltransferase [Allium cepa], encoded by UGT73G1 (Q7XJ50)
   enzyme: UDP-glucose:quercetin 7-O-glucosyltransferase [Arabidopsis thaliana], encoded by UGT73B2 (UGT73B2), UGT73B1 (At4g34138)
7. UDP-α-D-glucose + quercetin 7-O-glucoside => quercetin 3,7-O-diglucoside + UDP (EC 2.4.1.-; RXN-13767)
   enzyme: quercetin-3-O-glucosyltransferase, gene not recorded

Genes (8): UGT73G1, UGT71B1, F3OGT, UF3GT2, AT4g01070, UGT73B2, UGT73J1, UGT73B1

Identifier: PWY-7129
Pathway class: Flavonol Biosynthesis; Glycosylation
Linked pathways: quercetin 3,4'-O-diglucoside -> quercetin glucoside degradation (Allium); quercetin -> flavonol biosynthesis
Expected taxonomic range: Spermatophyta
Expected taxonomic range: Spermatophyta
